Disease: Status epilepticus
Species: Homo sapiens
Database: PhosphoSitePlus disease-associated sites

Proteins with other changes (1):
- GRIN2A (glutamate ionotropic receptor NMDA type subunit 2A): Y1387-p mutation of site; PMID 23933820
